EC 1.14.14.55: quinine 3-monooxygenase

Other names: CYP3A4; nifedipine oxidase; quinine 3-hydroxylase
Class: Oxidoreductases (EC 1.-.-.-) > Acting on paired donors, with incorporation or reduction of molecular oxygen. The oxygen incorporated need not be derived from O2 (EC 1.14.-.-) > With reduced flavin or flavoprotein as one donor, and incorporation of one atom of oxygen (EC 1.14.14.-)
Reaction catalysed:
- quinine + reduced [NADPH--hemoprotein reductase] + O2 = 3-hydroxyquinine + oxidized [NADPH--hemoprotein reductase] + H2O + H(+)
Rhea reactions: quinine + reduced [NADPH--hemoprotein reductase] + O2 = 3-hydroxyquinine + oxidized [NADPH--hemoprotein reductase] + H2O + H(+) (RHEA:20149)
Comments:
- Formerly EC 1.14.13.67.
Cofactors recorded on its proteins: heme (1)
Pathways recorded on its proteins:
- Steroid hormone biosynthesis (1)
- Cofactor metabolism; retinol metabolism (1)
- Steroid metabolism; cholesterol metabolism (1)
- Lipid metabolism; fatty acid metabolism (1)

Swiss-Prot proteins (1 in 1 organisms):
- Homo sapiens (Human): CYP3A4 (P08684)
